proprotein convertase subtilisin/kexin type 1
Class: enzyme
Family: S8: Subtilisin
Genes: human PCSK1; mouse Pcsk1; rat Pcsk1

Ligands:
phenylacetyl-Arg-Val-Arg-4-amidinobenzylamide (inhibitor, inhibition; pKi 9.1; human; PMID 20038105)